Organism: Arabidopsis thaliana
Source: PlantGSEA

Genes (12):
AT2G17930, AT3G19540, AT5G42120, MIR169b, MIR169c, NF-YA1, NF-YA10, NF-YA2, NF-YA3, NF-YA5, NF-YA8, NF-YA9

Gene set: BREAKFIELD_PREDICTED_ATH-MIR169I
Predicted targets of ath-miR169i according to Breakfield et al., Genome Research 2011.
Collection: other
